Type: protein
Organism: Homo sapiens

Targets:
1. [this protein] is a component of A4/b1 integrin (complex). PMID 16988024
2. [this protein] is a component of A4/b7 integrin (complex). PMID 16988024

Regulator: ITGA4
Identifier: P13612
Protein name: Integrin alpha-4